Complex: CCP110-CEP290 complex
Species: Homo sapiens
Database: CORUM
Functions: cilium assembly
Cell line: Human 293T cells
Purification: coimmunoprecipitation
Reference: PMID 18694559

Subunits (2):
- CCP110 (centriolar coiled-coil protein 110): Centriolar coiled-coil protein of 110 kDa
- CEP290 (centrosomal protein 290): Centrosomal protein of 290 kDa
